# Sevelamer hydrochloride (JAN/USAN)
KEGG drug D01983
Also called: Renagel (TN)

[Properties]
Formula: ((C3H5ClO)mon. (C3H7N)mon)co. xHCl

[Efficacy]
Antihyperphosphatemic

[Interactions]
Drug interaction

[Classification]
Anatomical Therapeutic Chemical (ATC) classification > V VARIOUS > V03 ALL OTHER THERAPEUTIC PRODUCTS > V03A ALL OTHER THERAPEUTIC PRODUCTS > V03AE Drugs for treatment of hyperkalemia and hyperphosphatemia > V03AE02 Sevelamer
USP drug classification > Electrolytes/Minerals/Metals/Vitamins > Phosphate Binders > Sevelamer
Therapeutic category of drugs in Japan > 2  Agents affecting individual organs > 21  Cardiovascular agents > 219  Miscellaneous > 2190  Miscellaneous
New drug approvals in Europe [br08329.html] > European public assessment reports (EPAR) authorised medicine
New drug approvals in Japan [br08318.html] > Drugs with new active ingredients

[Comment]
anion exchange resin
Therapeutic category: 2190
ATC code: V03AE02
Chemical structure group: DG01161
Product (DG01161): D01983<JP/US> D06642<US>

[Cross-references]
CAS: 152751-57-0
PubChem: 7849045
ChEBI: 32127
LigandBox: D01983
NIKKAJI: J2.045.153J
